Organism: Homo sapiens
Source: miRTarBase
Content: experimentally tested microRNA to target interactions; genes are those of the organism named

Weak evidence from HITS-CLIP, PMID 19536157 (12):
CMC4, RNF8, TMEM196, TRIP11, C22orf46P, RPS6KA1, SYNJ2BP, TRMT13, NR4A2, DKK3, FAM91A1, PPP1R3F

Weak evidence from HITS-CLIP, PMID 23313552 (5):
- CEMIP2 (cell migration inducing hyaluronidase 2)
- KIF5B (kinesin family member 5B)
- PPP1R2 (protein phosphatase 1 regulatory inhibitor subunit 2)
- RIMKLB (ribosomal modification protein rimK like family member B)
- SP1 (Sp1 transcription factor)

Weak evidence from HITS-CLIP, PMID 23824327 (17):
- ADD1 (adducin 1)
- ANGPTL7 (angiopoietin like 7)
- CGGBP1 (CGG triplet repeat binding protein 1)
- DHX33 (DEAH-box helicase 33)
- FOSL2 (FOS like 2, AP-1 transcription factor subunit)
- HIBADH (3-hydroxyisobutyrate dehydrogenase)
- LIMS3 (LIM zinc finger domain containing 3)
- LIMS4 (LIM zinc finger domain containing 4)
- MRNIP (MRN complex interacting protein)
- NUP214 (nucleoporin 214)
- RASSF9 (Ras association domain family member 9)
- SEL1L3 (SEL1L family member 3)
- SETBP1 (SET binding protein 1)
- SLC39A9 (solute carrier family 39 member 9)
- SORCS2 (sortilin related VPS10 domain containing receptor 2)
- ZC3H13 (zinc finger CCCH-type containing 13)
- ZYG11B (zyg-11 family member B, cell cycle regulator)

Weak evidence from HITS-CLIP, PMID 24906430 (1):
SPATA6

Weak evidence from PAR-CLIP, HITS-CLIP, PMID 21572407 (1):
- IRGQ (immunity related GTPase Q)

Weak evidence from PAR-CLIP, PMID 20371350 (2):
- HNRNPA0 (heterogeneous nuclear ribonucleoprotein A0)
- EFHC1 (EF-hand domain containing 1)

Weak evidence from PAR-CLIP, PMID 21572407 (11):
- ARHGAP18 (Rho GTPase activating protein 18)
- CD164 (CD164 molecule)
- CLIC4 (CLIC family member 4)
- CRTC1 (CREB regulated transcription coactivator 1)
- FABP2 (fatty acid binding protein 2)
- NDUFA6 (NADH:ubiquinone oxidoreductase subunit A6)
- NHS (NHS actin remodeling regulator)
- PLEKHB2 (pleckstrin homology domain containing B2)
- PURB (purine rich element binding protein B)
- SLC25A43 (solute carrier family 25 member 43)
- ZNF280B (zinc finger protein 280B)

Weak evidence from PAR-CLIP, PMID 22012620 (6):
- PAK2 (p21 (RAC1) activated kinase 2)
- PDCL (phosducin like)
- PLSCR4 (phospholipid scramblase 4)
- RAF1 (Raf-1 proto-oncogene, serine/threonine kinase)
- TGIF1 (TGFB induced factor homeobox 1)
- TIPARP (TCDD inducible poly(ADP-ribose) polymerase)

Weak evidence from PAR-CLIP, PMID 22291592 (1):
SEC63

Weak evidence from PAR-CLIP, PMID 23446348 (5):
- H2AC20 (H2A clustered histone 20)
- SMARCE1 (SWI/SNF related BAF chromatin remodeling complex subunit E1)
- ZNF345 (zinc finger protein 345)
- EDEM3 (ER degradation enhancing alpha-mannosidase like protein 3)
- MARCHF6 (membrane associated ring-CH-type finger 6)

Weak evidence from PAR-CLIP, PMID 26701625 (4):
EFNA2, UHMK1, DDR2, PRR14L

Weak evidence from PAR-CLIP, PMID 27292025 (4):
- EPHA6 (EPH receptor A6)
- KDELR1 (KDEL endoplasmic reticulum protein retention receptor 1)
- ZNF514 (zinc finger protein 514)
- LETM1 (leucine zipper and EF-hand containing transmembrane protein 1)

microRNA: hsa-miR-520f-5p
